GDP-fucose biosynthesis

Organism: Homo sapiens
Source: Reactome R-HSA-6787639; GO: GDP-L-fucose biosynthetic process (GO:0042350)

Fucose-containing glycans play important roles in immunity and signalling. Fucosylated glycans are created by fucosyltransferases, which require the high-energy donor substrate GDP-fucose. Two pathways for the synthesis of GDP-fucose exist in mammalian cells; the GDP-mannose-dependent de novo pathway provides the majority of GDP-fucose whereas a minor contribution comes from the free fucose-dependent salvage pathway (Becker & Lowe 2003).
Evidence (PubMed): 12651883

Part of: Synthesis of substrates in N-glycan biosythesis

Steps in order:

Step 1. GMDS dehydrates GDP-Man to GDP-DHDMan
Equation: GDP-Man => GDP-DHDMan + H2O
Location: cytosol
Catalyst: GMDS, GDP-mannose 4,6-dehydratase activity (EC 4.2.1.47)
The de novo synthesis pathway for GDP-L-fucose is a two step pathway starting from GDP-mannose. In the first step, GDP-mannose (GDP-Man) is dehydrated to GDP-4-dehydro-6-deoxy-alpha-D-mannose (GDP-DHDMan) by GDP-mannose 4,6 dehydratase (GMDS) (Sullivan et al. 1998, Ohyama et al. 1998). Fucosylation is one of the most important oligosaccharide modifications in cancer and inflammation. Defects in GMDS are involved in the progression of colorectal cancer (Nakayama et al. 2013).
Where:
  GDP-Man = GDP-alpha-D-mannose(2-)
  GDP-DHDMan = GDP-4-dehydro-6-deoxy-alpha-D-mannose(2-)
Evidence (PubMed): 9525924, 9603974, 23922970
Next: step 2

Step 2. GFUS dimer epimerises GDP-DHDMan to GDP-KDGal
Equation: GDP-DHDMan => GDP-KDGal
Location: cytosol
Catalyst: GFUS dimer, isomerase activity (EC 5)
The de novo synthesis pathway for GDP-L-fucose is a two step pathway starting from GDP-mannose. In the second step, GDP-4-dehydro-6-deoxy-alpha-D-mannose (GDP-DHDMan) is epimerised and reduced to GDP-L-fucose (GDP-Fuc). The cytosolic enzyme GDP-L-fucose synthase (TSTA3, aka FX) appears to have both epimerase and reductase activities and functions as a homodimer (Tonetti et al. 1996, Zhou et al. 2013). In the first stage, the hydroxyl group at C-3 and the methyl group at C-5 of the mannose ring of GDP-DHDMan are epimerised to GDP-4-keto-6-deoxygalactose (GDP-KDGal).
Where:
  GDP-KDGal = GDP-4-dehydro-beta-L-fucose(2-)
  GFUS dimer = complex of 2 GFUS
Evidence (PubMed): 23774504, 8910301
Next: step 3

Step 3. GFUS dimer reduces GDP-KDGal to GDP-Fuc
Equation: NADPH + GDP-KDGal + H+ => GDP-Fuc + NADP+
Location: cytosol
Catalyst: GFUS dimer, GDP-L-fucose synthase activity (EC 1.1.1.271)
The de novo synthesis pathway for GDP-L-fucose is a two step pathway starting from GDP-mannose. In the second step, GDP-4-dehydro-6-deoxy-alpha-D-mannose (GDP-DHDMan) is epimerised and reduced to GDP-L-fucose (GDP-Fuc). The cytosolic enzyme GDP-L-fucose synthase (TSTA3, aka FX) appears to have both epimerase and reductase activities and functions as a homodimer (Tonetti et al. 1996, Zhou et al. 2013). In the second stage, 4-reductase activity of TSTA3 dimer catalyses a hydride transfer from NADPH to the keto group at C-4 of GDP-4-keto-6-deoxygalactose (GDP-KDGal), yielding GDP-fucose (GDP-Fuc) and NADP+.
Where:
  GDP-Fuc = GDP-beta-L-fucose(2-)
Evidence (PubMed): 23774504, 8910301
Next: step 7

Step 4. alpha-L-fucose => beta-L-fucose
Equation: alpha-Fuc => beta-Fuc
Location: cytosol
Catalyst: FUOM dimer, racemase and epimerase activity, acting on carbohydrates and derivatives (EC 5.1.3)
L-Fucose (6-deoxy-L-galactose) exists in two different forms, alpha-L-fucose (29.5%) and beta-L-fucose (70.5%). The beta-form is metabolised through the salvage pathway to ultimately form GDP-fucose. Fucose mutarotase (FUOM) is involved in the anomeric conversions of monosaccharides, converting alpha-Fuc to beta-Fuc (Timson & Reece 2003).
Where:
  alpha-Fuc = alpha-L-fucose
  beta-Fuc = beta-L-fucose
  FUOM dimer = complex of 2 FUOM
Evidence (PubMed): 12753898
Next: step 5

Step 5. FCSK phosphorylates beta-Fuc to Fuc1P
Equation: beta-Fuc + ATP => ADP + Fuc1P + H+
Location: cytosol
Catalyst: FCSK, fucokinase activity (EC 2.7.1.52)
In the GDP-fucose salvage pathway, beta-L-fucose (beta-Fuc) arising from the turnover of glycoproteins and glycolipids in the liver and other tissues is reutilised via a two-step pathway. The first step is the phosphorylation of L-fucose (L-Fuc) to fucose-1-phosphate (Fuc1P) by L-fucose kinase (FUK) (Hinderlich et al. 2002).
Where:
  Fuc1P = beta-L-fucose 1-phosphate(2-)
Evidence (PubMed): 12056818
Next: step 6

Step 6. FPGT transfers guanylyl group from GTP to Fuc1P to form GDP-Fuc
Equation: GTP + Fuc1P + H+ => GDP-Fuc + PPi
Location: cytosol
Catalyst: FPGT, fucose-1-phosphate guanylyltransferase activity (EC 2.7.7.30)
Fucose-1-phosphate guanylyltransferase (FPGT) functions in a salvage pathway to reutilise L-fucose arising from the turnover of glycoproteins and glycolipids in the liver and other tissues. In the second step of the pathway, FPGT catalyses the transfer a guanylyl group from GTP to fucose-1-phosphate (Fu1P) to form GDP-L-fucose (GDP-Fuc), the high energy donor form used by fucosyltransferases in the Golgi to add fucose moieties to growing glycan chains (Quirk & Seley 2005).
Evidence (PubMed): 16086588
Next: step 7

Step 7. SLC35C1 transports GDP-Fuc from cytosol to Golgi lumen
Equation: GMP [Golgi lumen] + GDP-Fuc [cytosol] => GDP-Fuc [Golgi lumen] + GMP [cytosol]
Catalyst: SLC35C1 [Golgi membrane], GDP-fucose transmembrane transporter activity
SLC35C1 encodes a GDP-fucose transporter that resides on the Golgi membrane and mediates the exchange of cytosolic GDP-fucose (GDP-Fuc) for GMP in the Golgi lumen (Forster-Fromme et al. 2017). Defects in SLC35C1 cause the congenital disorder of glycosylation type 2C, also known as leukocyte adhesion deficiency type II (LAD2) (Lubke et al. 2001).
Where:
  GMP = guanosine 5'-monophosphate(2-)
Evidence (PubMed): 11326280, 27738779
Leads on, in another pathway, to: FUT3 transfers L-fucose to Gal1,3GlcNAc (in Reactions specific to the complex N-glycan synthesis pathway); FUT8 transfers fucosyl group from GDP-Fuc to GlcNAc of NGP (in Reactions specific to the complex N-glycan synthesis pathway)

Genes (6): FCSK, FPGT, FUOM, GFUS, GMDS, SLC35C1